Data on one enzyme class from the literature (BRENDA) (part 1 of 3)

Reaction and mechanism:
- Glc3Man9GlcNAc2-[protein] + H2O = Glc2Man9GlcNAc2-[protein] + beta-D-glucopyranose (glucosidase I is a specific alpha-(1,2)-glucosidase); Rattus norvegicus, Vigna radiata, Bos taurus [Grinna 1979, Szumilo 1986, Hettkamp 1982]
- Glc3Man9GlcNAc2-[protein] + H2O = Glc2Man9GlcNAc2-[protein] + beta-D-glucopyranose (mechanism); Saccharomyces cerevisiae, Bos taurus [Palcic 1999]
- Glc3Man9GlcNAc2-[protein] + H2O = Glc2Man9GlcNAc2-[protein] + beta-D-glucopyranose (stereochemistry, enzyme is an inverting glycosidase, operates with inversion of anomeric configuration); Saccharomyces cerevisiae, Bos taurus [Palcic 1999]

Natural substrates and products:
- catalyzes initial step in post-glycosylation processing of cellular glycoprotein; Rattus norvegicus, Mus musculus, Mus musculus C57BL/6, Bos taurus [Grinna 1979, Kosuge 2000, Shailubhai 1987]
- cell wall 1,6-beta-glucan synthesis depends on endoplasmic reticulum glucosidase I and II, and the molecular chaperone BiP/Kar2p in a synergistic manner; Saccharomyces cerevisiae [Simons 1998, Romero 1997, Jiang 1996]
- controls the first committed step for N-glycan trimming, involved in the formation of protein bodies, cell differentiation, accumulation of seed storage proteins and embryo development; Arabidopsis thaliana [Boisson 2001]
- critical role in overall biosynthesis and regulation of protein N-glycosylation; Rattus norvegicus [Shailubhai 1991]
- essential for maturation of glycoproteins containing N-glycans in mammalian cells, alpha-glucosidase I has been conserved through eukaryotic evolution from yeast to mammals; Mammalia [Herscovics 1999a]
- first enzyme of processing of N-linked oligosaccharides in plants, plant glucosidase I might be analogous to glucosidase I of animal cells; Vigna radiata [Szumilo 1986]
- first step in N-glycan processing, required for the function of only a small subset of N-glycoproteins, mutant seedlings swell slightly, but are not able to elongate or grow to any extent; Arabidopsis thaliana [Gillmor 2002]
- glucose processing is essential for pro-receptor transport and maturation; Sus scrofa [Bause 1989]
- glucosidase I is a control enzyme for the regulation of glycoprotein processing; Bos taurus [Hettkamp 1982, Shailubhai 1987]
- indirect role in cell wall beta1,6-glucan biosynthesis and/or in beta1,6-glucan insertion into the cell wall; Saccharomyces cerevisiae [Herscovics 1999b, Simons 1998]
- involved in first step of processing of oligosaccharides after transfer from dolichyl diphosphate to proteins; Saccharomyces cerevisiae, Saccharomyces cerevisiae X-2180, Bos taurus, Mammalia, Homo sapiens, Rattus norvegicus, Sus scrofa, Mus musculus, Mus musculus C57BL/6, Vigna radiata, Talaromyces funiculosus, Talaromyces funiculosus QM474 [Kilker 1981, Hettkamp 1984, Herscovics 1999a, Palcic 1999, Rush 1998, Kosuge 2000, Szumilo 1986, Hettkamp 1982, Liu 1979, Kalz-Fuller 1995, Kalz-Fuller 1996, Simons 1998, Romero 1997, Shailubhai 1987, Shailubhai 1991, Bause 1989, Schweden 1986]
- involved in processing of asparagine-linked oligosaccharides; Rattus norvegicus, Bos taurus, Mammalia, Homo sapiens, Saccharomyces cerevisiae, Sus scrofa, Mus musculus, Mus musculus C57BL/6, Vigna radiata, Talaromyces funiculosus, Talaromyces funiculosus QM474 [Grinna 1980, Hettkamp 1984, Grinna 1979, Michael 1980, Herscovics 1999a, Palcic 1999, Rush 1998, Kosuge 2000, Szumilo 1986, Hettkamp 1982, Liu 1979, Kalz-Fuller 1995, Kalz-Fuller 1996, Shailubhai 1987, Shailubhai 1991, Bause 1989, Schweden 1986]
- involved in the formation of high mannose and complex glycoproteins; Saccharomyces cerevisiae, Bos taurus, Mammalia, Homo sapiens, Mus musculus, Mus musculus C57BL/6, Vigna radiata, Sus scrofa [Bause E.; Erkens 1986, Kilker 1981, Hettkamp 1984, Herscovics 1999a, Kosuge 2000, Szumilo 1986, Hettkamp 1982, Kalz-Fuller 1995, Kalz-Fuller 1996, Simons 1998, Shailubhai 1987]
- key enzyme in the biosynthesis of asparagines-linked oligosaccharides catalyzing the first processing event after the en bloc transfer of Glc3Man9GlcNAc2 to proteins; Saccharomyces cerevisiae, Bos taurus [Palcic 1999]
- play a crucial role in the overall regulation of glycoprotein biosynthesis; Bos taurus [Shailubhai 1987]
- processing alpha-glucosidases in the endoplasmic reticulum act in concert with two lectin chaperones, membrane-bound calnexin and its soluble homolog calreticulin, and with the enzyme UDP-glucose:glycoprotein glucosyltransferase to facilitate glycoprotein folding; Mammalia, Homo sapiens [Herscovics 1999a]
- regulates one of the key steps in asparagines-linked glycoprotein biosynthesis; Saccharomyces cerevisiae [Faridmoayer 2004]
- role in the folding of newly formed glycoprotein and in endoplasmic reticulum quality control; Mammalia, Homo sapiens [Herscovics 1999a]
- significant role in protein folding by allowing the binding of glycoproteins to the endoplasmic reticulum chaperones calnexin and calreticulin; Saccharomyces cerevisiae, Bos taurus [Palcic 1999]
- trimming of the glucose residues is identical in Saccharomyces cerevisiae and in mammalian cells; Mammalia, Saccharomyces cerevisiae [Herscovics 1999b]
- additional information; comment, then products: catalyzes initial step in post-glycosylation processing of cellular glycoprotein (not stated); Gallus gallus [Elting 1980]
- additional information; comment, then products: involved in first step of processing of oligosaccharides after transfer from dolichyl diphosphate to proteins (not stated); Gallus gallus [Elting 1980]
- additional information; comment, then products: involved in processing of asparagine-linked oligosaccharides (not stated); Gallus gallus [Elting 1980]
- additional information; comment, then products: involved in the formation of high mannose and complex glycoproteins (not stated); Gallus gallus [Elting 1980]
- Glc3Man9GlcNAc2 + H2O -> ?; Saccharomyces cerevisiae, Cavia porcellus, Escherichia coli [Jiang 1996, Shailubhai 1987, Tonozuka 2004]
- Glc3Man9GlcNAc2 + H2O -> ? (catalyzes initial step in post-glycosylation processing of cellular glycoprotein); Rattus norvegicus, Mus musculus [Grinna 1979, Kosuge 2000]
- Glc3Man9GlcNAc2 + H2O -> ? (hydrolyses specifically terminal alpha1,2-linked glucose residue); Rattus norvegicus, Saccharomyces cerevisiae, Bos taurus, Entamoeba histolytica, Entamoeba histolytica HM1:IMSS, Mammalia, Homo sapiens, Vigna radiata, Talaromyces funiculosus, Talaromyces funiculosus QM474, Sus scrofa [Grinna 1980, Bause E.; Erkens 1986, Kilker 1981, Hettkamp 1984, Michael 1980, Zamarripa-Morales 1999, Herscovics 1999a, Herscovics 1999b, Palcic 1999, Szumilo 1986, Hettkamp 1982, Liu 1979, Kalz-Fuller 1995, Kalz-Fuller 1996, Simons 1998, Romero 1997, Shailubhai 1987, Shailubhai 1991, Bause 1989, Schweden 1986]
- Glc3Man9GlcNAc2 + H2O -> ? (involved in first step of processing of oligosaccharides after transfer from dolichyl diphosphate to proteins); Saccharomyces cerevisiae, Bos taurus, Mammalia, Homo sapiens, Rattus norvegicus, Sus scrofa, Mus musculus, Vigna radiata [Kilker 1981, Hettkamp 1984, Herscovics 1999a, Palcic 1999, Rush 1998, Kosuge 2000, Szumilo 1986, Kalz-Fuller 1995, Kalz-Fuller 1996, Shailubhai 1991, Bause 1989, Schweden 1986]
- Glc3Man9GlcNAc2 + H2O -> ? (involved in processing of asparagine-linked oligosaccharides); Rattus norvegicus, Bos taurus, Mammalia, Homo sapiens, Saccharomyces cerevisiae, Sus scrofa, Mus musculus, Vigna radiata [Grinna 1980, Hettkamp 1984, Grinna 1979, Michael 1980, Herscovics 1999a, Palcic 1999, Rush 1998, Kosuge 2000, Szumilo 1986, Kalz-Fuller 1995, Shailubhai 1987, Bause 1989, Schweden 1986]
- Glc3Man9GlcNAc2 + H2O -> ? (specific involvement in the N-linked oligosaccharide-processing pathway); Rattus norvegicus, Saccharomyces cerevisiae, Bos taurus, Mammalia, Homo sapiens, Sus scrofa, Vigna radiata [Grinna 1980, Bause E.; Erkens 1986, Kilker 1981, Hettkamp 1984, Herscovics 1999a, Palcic 1999, Rush 1998, Szumilo 1986, Kalz-Fuller 1995, Kalz-Fuller 1996, Simons 1998, Romero 1997, Shailubhai 1987, Shailubhai 1991, Bause 1989, Schweden 1986]
- Glc3Man9GlcNAc2 + H2O -> D-glucose + Glc2Man9GlcNAc2 (alpha-glucosidase I removes the outermost alpha1,2-glucose unit from the N-linked core Glc3Man9GlcNAc2); Candida albicans [Frade-Perez 2010]
- Glc3Man9GlcNAc2 + H2O; comment, then products: catalyzes initial step in post-glycosylation processing of cellular glycoprotein (not stated); Gallus gallus [Elting 1980]
- Glc3Man9GlcNAc2 + H2O; comment, then products: hydrolyses specifically terminal alpha1,2-linked glucose residue (not stated); Gallus gallus [Elting 1980]
- Glc3Man9GlcNAc2 + H2O; comment, then products: involved in first step of processing of oligosaccharides after transfer from dolichyl diphosphate to proteins (not stated); Gallus gallus [Elting 1980]
- Glc3Man9GlcNAc2 + H2O; comment, then products: involved in processing of asparagine-linked oligosaccharides (not stated); Gallus gallus [Elting 1980]

Substrates and products:
- Glc1Man9GlcNAc2: not a substrate; Saccharomyces cerevisiae, Saccharomyces cerevisiae X-2180, Bos taurus, Vigna radiata, Homo sapiens, Sus scrofa [Kilker 1981, Hettkamp 1984, Herscovics 1999b, Szumilo 1986, Kalz-Fuller 1995, Shailubhai 1987, Bause 1989, Schweden 1986]
- Glc2Man9GlcNAc2: not a substrate; Saccharomyces cerevisiae, Bos taurus, Vigna radiata, Homo sapiens, Sus scrofa [Bause E.; Erkens 1986, Hettkamp 1984, Herscovics 1999b, Szumilo 1986, Kalz-Fuller 1995, Shailubhai 1987, Bause 1989, Schweden 1986]
- also acts, more slowly, on the corresponding glycolipids and glycopeptides; Rattus norvegicus, Saccharomyces cerevisiae, Bos taurus, Saccharomyces cerevisiae X-2180, Entamoeba histolytica, Entamoeba histolytica HM1:IMSS, Mammalia, Homo sapiens, Vigna radiata, Sus scrofa [Grinna 1980, Bause E.; Erkens 1986, Kilker 1981, Hettkamp 1984, Zamarripa-Morales 1999, Herscovics 1999a, Herscovics 1999b, Palcic 1999, Szumilo 1986, Kalz-Fuller 1995, Romero 1997, Shailubhai 1987, Bause 1989, Schweden 1986]
- aryl-alpha-D-glucosides: not a substrate; Saccharomyces cerevisiae, Bos taurus, Mammalia, Homo sapiens, Sus scrofa [Bause E.; Erkens 1986, Hettkamp 1984, Herscovics 1999a, Kalz-Fuller 1995, Romero 1997]
- comparison of free and linked oligosaccharides as substrates: activity is lower against linked substrates than against free substrates; Rattus norvegicus [Grinna 1980]
- glucosidase I modifies N-glucans. Sequential cleavage of the outermost alpha1,2-linked glucose residue. First de-glucosylation step catalyzed by glucosidase I (removal of glucose 1) occurs as soon as the core glycan has been transferred to the nascent chain by oligosaccharyltransferase; Mus musculus, Homo sapiens [Ruddock 2006]
- methylumbelliferyl-beta-glucosides: no substrates; Sus scrofa [Bause 1989]
- p-nitrophenyl-alpha-D-glucopyranoside: not a substrate; Saccharomyces cerevisiae, Bos taurus, Saccharomyces cerevisiae X-2180, Entamoeba histolytica, Entamoeba histolytica HM1:IMSS, Vigna radiata, Homo sapiens, Sus scrofa [Bause E.; Erkens 1986, Kilker 1981, Hettkamp 1984, Zamarripa-Morales 1999, Herscovics 1999b, Szumilo 1986, Shailubhai 1987, Bause 1989]
- p-nitrophenyl-beta-D-glucopyranoside: not a substrate; Bos taurus, Sus scrofa [Shailubhai 1987, Bause 1989]
- p-nitrophenyl-glucosides: no substrates; Saccharomyces cerevisiae, Bos taurus [Palcic 1999, Schweden 1986]
- structure of the Glc3 branch rather than the more distant domains of the oligosaccharide molecule are controlling specificity; Bos taurus [Schweden 1986]
- substrate and product specificity; Vigna radiata [Szumilo 1986]
- substrate specificities; Rattus norvegicus, Sus scrofa, Bos taurus [Grinna 1980, Bause 1989, Schweden 1986]
- the enzyme does not hydrolyze the terminal alpha(1-2)-linkage of Glc2Man9GlcNAc2-pyridylamine; Aspergillus brasiliensis, Aspergillus brasiliensis ATCC 9642 [Miyazaki 2011]
- very slightly active with Glc2Man9GlcNAc2; Saccharomyces cerevisiae, Saccharomyces cerevisiae X-2180 [Kilker 1981]
- 4-methylumbelliferyl alpha-D-glucopyranoside + H2O -> 4-methylumbelliferone + alpha-D-glucopyranose (not a common substrate for alpha-glucosidase I); Candida albicans [Frade-Perez 2010]
- 4-methylumbelliferyl-alpha-D-glucopyranoside + H2O -> 4-methylumbelliferone + alpha-D-glucose (4°C, pH 6.25); Homo sapiens [Zhu 2009]
- 4-methylumbelliferyl-alpha-D-glucoside + H2O -> 4-methylumbelliferone + D-glucose; Entamoeba histolytica, Entamoeba histolytica HM1:IMSS [Zamarripa-Morales 1999]
- 4-methylumbelliferyl-alpha-D-glucoside -> 4-methylumbelliferone + alpha-D-glucose (pH 4.0, 60 min, 37°C); Cricetulus griseus [McVie-Wylie 2008]
- 4-nitrophenyl D-alpha-glucopyranoside + H2O -> 4-nitrophenol + D-glucose (pH 4.3); Cricetulus griseus [McVie-Wylie 2008]
- alpha-D-Glc-(1-2)-alpha-D-Glc-(1-3)-alpha-D-Glc-O(CH2)8-COOCH3 + H2O -> beta-D-glucose + alpha-D-Glc-(1-3)-alpha-D-Glc-O(CH2)8-COOCH3 (product: formation of alpha-glucose is delayed with respect to beta-glucose: enzyme operates with inversion of anomeric configuration); Saccharomyces cerevisiae, Bos taurus [Palcic 1999]
- alpha-D-Glc-(1-2)-alpha-D-Glc-(1-3)-alpha-D-Glc-O(CH2)8-COOCH3 + H2O -> beta-D-glucose + alpha-D-Glc-(1-3)-alpha-D-Glc-O(CH2)8-COOCH3 (synthetic substrate); Saccharomyces cerevisiae, Saccharomyces cerevisiae AH22 [Dhanawansa 2002]
- alpha-D-Glc-(1-2)-alpha-D-Glc-(1-3)-alpha-D-Glc-O(CH2)8-COOCH3 + H2O -> beta-D-glucose + alpha-D-Glc-(1-3)-alpha-D-Glc-O(CH2)8-COOCH3 (synthetic substrate, formation of the product demonstrates that the enzyme operates with inversion of anomeric configuration); Saccharomyces cerevisiae, Bos taurus [Palcic 1999]
- alpha-D-Glc-(1-2)-alpha-D-Glc-(1-3)-alpha-D-Glc-O(CH2)8-COOCH3 + H2O -> beta-D-glucose + alpha-D-Glc-(1-3)-alpha-D-Glc-O(CH2)8-COOCH3 (synthetic trisaccharide); Saccharomyces cerevisiae [Herscovics 1999b, Romero 1997]
- alpha-D-Glc-(1-2)-alpha-D-Glc-(1-3)-alpha-D-Glc-O(CH2)8-COOCH3-tetramethylrhodamine + H2O -> beta-D-glucose + alpha-D-Glc-(1-3)-alpha-D-Glc-O(CH2)8-COOCH3-tetramethylrhodamine (cleaves the terminal alpha-1,2-linked glucose); Arabidopsis thaliana [Gillmor 2002]
- alpha-D-Glc-(1-2)-alpha-D-Glc-(1-3)-alpha-D-Glc-O-(CH2)8COOCH3 -> ? (residues E613 and D617 play a crucial role in maintaining enzyme activity); Saccharomyces cerevisiae, Saccharomyces cerevisiae AH22 [Faridmoayer 2007]
- also acts, more slowly, on the corresponding glycolipids and glycopeptides; products: (not stated); Gallus gallus [Elting 1980]
- catalyzes initial step in post-glycosylation processing of cellular glycoprotein; products: (not stated); Gallus gallus [Elting 1980]
- Glc3Man5GlcNAc + H2O -> D-glucose + Glc2Man5GlcNAc; Rattus norvegicus [Rawlings 2009]
- Glc3Man5GlcNAc + H2O -> D-glucose + Glc2Man5GlcNAc (11% activity compared with Glc3Man9GlcNAc); Rattus norvegicus [Grinna 1980]
- Glc3Man5GlcNAc + H2O -> D-glucose + Glc2Man5GlcNAc (hydrolyses specifically terminal alpha1,2-linked glucose residue); Rattus norvegicus, Bos taurus [Grinna 1980, Schweden 1986]
- Glc3Man5GlcNAc + H2O -> D-glucose + Glc2Man5GlcNAc (hydrolyzed at a rate similar to that of natural substrate Glc3Man9GlcNAc2); Bos taurus [Schweden 1986]
- Glc3Man6GlcNAc + H2O -> D-glucose + Glc2Man6GlcNAc (15% activity compared with Glc3Man9GlcNAc); Rattus norvegicus [Grinna 1980]
- Glc3Man6GlcNAc + H2O -> D-glucose + Glc2Man6GlcNAc (hydrolyses specifically terminal alpha1,2-linked glucose residue); Rattus norvegicus, Bos taurus [Grinna 1980, Schweden 1986]
- Glc3Man6GlcNAc + H2O -> D-glucose + Glc2Man6GlcNAc (slowly hydrolyzed); Bos taurus [Schweden 1986]
- Glc3Man7GlcNAc + H2O -> D-glucose + Glc2Man7GlcNAc (30% activity compared with Glc3Man9GlcNAc); Rattus norvegicus [Grinna 1980]
- Glc3Man7GlcNAc + H2O -> D-glucose + Glc2Man7GlcNAc (hydrolyses specifically terminal alpha1,2-linked glucose residue); Rattus norvegicus, Bos taurus [Grinna 1980, Schweden 1986]
- Glc3Man7GlcNAc + H2O -> D-glucose + Glc2Man7GlcNAc (slowly hydrolyzed); Bos taurus [Schweden 1986]
- Glc3Man8GlcNAc + H2O -> D-glucose + Glc2Man8GlcNAc (85% activity compared with Glc3Man9GlcNAc); Rattus norvegicus [Grinna 1980]
- Glc3Man8GlcNAc + H2O -> D-glucose + Glc2Man8GlcNAc (hydrolyses specifically terminal alpha1,2-linked glucose residue); Rattus norvegicus, Bos taurus [Grinna 1980, Schweden 1986]
- Glc3Man8GlcNAc + H2O -> D-glucose + Glc2Man8GlcNAc (slowly hydrolyzed); Bos taurus [Schweden 1986]
- Glc3Man9GlcNAc + H2O -> D-glucose + Glc2Man9GlcNAc (hydrolyses specifically terminal alpha1,2-linked glucose residue); Rattus norvegicus, Bos taurus, Vigna radiata [Grinna 1980, Grinna 1979, Michael 1980, Szumilo 1986]
- Glc3Man9GlcNAc + H2O -> D-glucose + Glc2Man9GlcNAc (very good substrate: activity is highest against free oligosaccharide which contains a single N-acetylglucosamine at the reducing end and is lowered about 10% by the presence of a second N-acetylglucosamine at the reducing end); Rattus norvegicus [Grinna 1980]
- Glc3Man9GlcNAc2 + H2O -> D-glucose + Glc2Man9GlcNAc2; Rattus norvegicus, Saccharomyces cerevisiae, Bos taurus, Sus scrofa, Mus musculus, Mus musculus C57BL/6, Cavia porcellus [Grinna 1979, Palcic 1999, Rush 1998, Kosuge 2000, Jiang 1996, Shailubhai 1987]
- Glc3Man9GlcNAc2 + H2O -> D-glucose + Glc2Man9GlcNAc2 (3 glucose residues are required for catalysis); Saccharomyces cerevisiae, Saccharomyces cerevisiae AH22 [Dhanawansa 2002]
- Glc3Man9GlcNAc2 + H2O -> D-glucose + Glc2Man9GlcNAc2 (hydrolyses specifically terminal alpha1,2-linked glucose residue); Rattus norvegicus, Saccharomyces cerevisiae, Bos taurus, Entamoeba histolytica, Entamoeba histolytica HM1:IMSS, Mammalia, Homo sapiens, Vigna radiata, Talaromyces funiculosus, Talaromyces funiculosus QM474, Sus scrofa [Grinna 1980, Bause E.; Erkens 1986, Kilker 1981, Hettkamp 1984, Michael 1980, Zamarripa-Morales 1999, Herscovics 1999a, Herscovics 1999b, Palcic 1999, Szumilo 1986, Hettkamp 1982, Liu 1979, Kalz-Fuller 1995, Kalz-Fuller 1996, Simons 1998, Romero 1997, Shailubhai 1987, Shailubhai 1991, Bause 1989, Schweden 1986, Faridmoayer 2004]
- Glc3Man9GlcNAc2 + H2O -> D-glucose + Glc2Man9GlcNAc2 (trimming of the alpha1,2-linked glucosyl residue constitutive of the N-glycan precursor); Arabidopsis thaliana [Boisson 2001]
- Glc3Man9GlcNAc2 + H2O catalyzes initial step in post-glycosylation processing of cellular glycoprotein; products: (not stated); Gallus gallus [Elting 1980]
- Glc3Man9GlcNAc2 + H2O hydrolyses specifically terminal alpha1,2-linked glucose residue; products: (not stated); Gallus gallus [Elting 1980]
- Glc3Man9GlcNAc2 + H2O hydrolyses specifically terminal alpha1,2-linked glucose residue; products: D-glucose + Glc2Man9GlcNAc2; Gallus gallus [Elting 1980]
- Glc3Man9GlcNAc2 + H2O involved in first step of processing of oligosaccharides after transfer from dolichyl diphosphate to proteins; products: (not stated); Gallus gallus [Elting 1980]
- Glc3Man9GlcNAc2 + H2O involved in processing of asparagine-linked oligosaccharides; products: (not stated); Gallus gallus [Elting 1980]
- Glc3Man9GlcNAc2-lipid + H2O -> D-glucose + Glc2Man9GlcNAc2-lipid (hydrolyses specifically terminal alpha1,2-linked glucose residue); Rattus norvegicus, Vigna radiata, Talaromyces funiculosus, Talaromyces funiculosus QM474 [Grinna 1980, Grinna 1979, Szumilo 1986, Liu 1979]
- Glc3Man9GlcNAc2-lipid + H2O -> D-glucose + Glc2Man9GlcNAc2-lipid (lower activity than towards free oligosaccharide substrates); Rattus norvegicus [Grinna 1980]
- Glc3Man9GlcNAc2-lipid + H2O -> D-glucose + Glc2Man9GlcNAc2-lipid (no significant difference in enzyme activity towards free, peptide-bound, or lipid-linked oligosaccharide, lipid- and peptide-linked oligosaccharide are hydrolyzed at a rate only 10% lower than free oligosaccharide); Bos taurus [Hettkamp 1982]
- Glc3Man9GlcNAc2-lipid + H2O -> D-glucose + Glc2Man9GlcNAc2-lipid (slowly hydrolyzed, free and peptide-bound Glc3Man9GlcNAc2 oligosaccharides are hydrolyzed at similar rates, both being about threefold better substrates than the lipid-linked structure); Bos taurus [Schweden 1986]
- Glc3Man9GlcNAc2-lipid + H2O activity with oligosaccharide-lipid 2.5 times higher than with glycosylated alpha-lactalbumin and 3 times higher than with free oligosaccharide; products: D-glucose + Glc2Man9GlcNAc2-lipid; Gallus gallus [Elting 1980]
- Glc3Man9GlcNAc2-lipid + H2O hydrolyses specifically terminal alpha1,2-linked glucose residue; products: D-glucose + Glc2Man9GlcNAc2-lipid; Gallus gallus [Elting 1980]
- Glc3Man9GlcNAc2-peptide + H2O -> D-glucose + Glc2Man9GlcNAc2-peptide (free and peptide-bound Glc3Man9GlcNAc2 oligosaccharides are hydrolyzed at similar rates, both being about threefold better substrates than the lipid-linked structure); Bos taurus [Schweden 1986]
- Glc3Man9GlcNAc2-peptide + H2O -> D-glucose + Glc2Man9GlcNAc2-peptide (hydrolyses specifically terminal alpha1,2-linked glucose residue); Rattus norvegicus, Vigna radiata [Grinna 1980, Grinna 1979, Szumilo 1986, Shailubhai 1991]
- Glc3Man9GlcNAc2-peptide + H2O -> D-glucose + Glc2Man9GlcNAc2-peptide (lower activity than towards free oligosaccharide substrates); Rattus norvegicus [Grinna 1980]
- Glc3Man9GlcNAc2-peptide + H2O -> D-glucose + Glc2Man9GlcNAc2-peptide (no significant difference in enzyme activity towards free, peptide-bound, or lipid-linked oligosaccharide, lipid- and peptide-linked oligosaccharide are hydrolyzed at a rate only 10% lower than free oligosaccharide); Bos taurus [Hettkamp 1982]
- Glc3Man9GlcNAc2-peptide + H2O Glc-containing oligosaccharide attached to S-carboxymethylated alpha-lactalbumin; products: D-glucose + Glc2Man9GlcNAc2-peptide; Gallus gallus [Elting 1980]
- Glc3Man9GlcNAc2-peptide + H2O hydrolyses specifically terminal alpha1,2-linked glucose residue; products: D-glucose + Glc2Man9GlcNAc2-peptide; Gallus gallus [Elting 1980]
- Glc3Man9GlcNAc2-pyridylamine + H2O -> Glc2Man9GlcNAc2-pyridylamine + D-glucose; Aspergillus brasiliensis, Aspergillus brasiliensis ATCC 9642 [Miyazaki 2011]
- Glcalpha(1->2)Glcalpha(1->3)Glcalpha(1->3)Manalpha(1->2)Manalpha(1->2)Manalpha(1->3)Manbeta(1->4)GlcNacbeta(1->4)GlcNacbeta-pyridylamine + H2O -> Glcalpha(1->3)Glcalpha(1->3)Manalpha(1->2)Manalpha(1->2)Manalpha(1->3)Manbeta(1->4)GlcNacbeta(1->4)GlcNacbeta-pyridylamine + D-glucose; Aspergillus brasiliensis, Aspergillus brasiliensis ATCC 9642 [Miyazaki 2011]
- involved in first step of processing of oligosaccharides after transfer from dolichyl diphosphate to proteins; products: (not stated); Gallus gallus [Elting 1980]
- involved in processing of asparagine-linked oligosaccharides; products: (not stated); Gallus gallus [Elting 1980]
- involved in the formation of high mannose and complex glycoproteins; products: (not stated); Gallus gallus [Elting 1980]
- kojibiose -> ? (pH 5.0, 35°C, 30 min); Escherichia coli [Kurakata 2008]
- Maltoheptaose -> ? (pH 5.0, 35°C, 30 min); Escherichia coli [Kurakata 2008]
- Maltohexaose -> ? (pH 5.0, 35°C, 30 min); Escherichia coli [Kurakata 2008]
- maltopentaose -> ? (pH 5.0, 35°C, 30 min); Escherichia coli [Kurakata 2008]
- maltose -> ? (pH 5.0, 35°C, 30 min); Escherichia coli [Kurakata 2008]
- Maltotetraose -> ? (pH 5.0, 35°C, 30 min); Escherichia coli [Kurakata 2008]
- maltotriose -> ? (pH 5.0, 35°C, 30 min); Escherichia coli [Kurakata 2008]
- nigerose -> ? (pH 5.0, 35°C, 30 min); Escherichia coli [Kurakata 2008]
- p-NO2-phenyl-alpha-glucoside and p-NO2-phenyl-beta-glucoside: no substrates; products: (not stated); Gallus gallus [Elting 1980]
- substrate selectivity; products: (not stated); Gallus gallus [Elting 1980]
- trehalose -> ? (pH 5.0, 35°C, 30 min); Escherichia coli [Kurakata 2008]

Enzyme: EC 3.2.1.106: mannosyl-oligosaccharide glucosidase.
MetaCyc pathways: protein N-glycosylation processing phase (endoplasmic reticulum, yeast); protein N-glycosylation processing phase (plants and animals)
KEGG pathways: N-Glycan biosynthesis
Protein:
- Rattus norvegicus, Saccharomyces cerevisiae, Entamoeba histolytica, Entamoeba histolytica HM1:IMSS, Homo sapiens, Mammalia, Bos taurus, Sus scrofa, Gallus gallus, Cavia porcellus, Mus musculus, Saccharomyces cerevisiae AH22, Arabidopsis thaliana, Cricetulus griseus, Escherichia coli, Bovine viral diarrhea virus 1, Dengue virus, West Nile virus [Grinna 1980, Bause E.; Erkens 1986, Grinna 1979, Zamarripa-Morales 1999, Herscovics 1999a, Herscovics 1999b, Palcic 1999, Rush 1998, Elting 1980, Liu 1979, Kalz-Fuller 1995, Kalz-Fuller 1996, Simons 1998, Romero 1997, Jiang 1996, Shailubhai 1987, Shailubhai 1991, Bause 1989, Dhanawansa 2002, Hakamata 2004, Faridmoayer 2004, Faridmoayer 2007, Ruddock 2006, Saint-Jore-Dupas 2006, McVie-Wylie 2008]
- further papers [Kurakata 2008, Zhu 2009, Chang 2009, Rawlings 2009, Sadat 2014]
- BL21(DE3); Escherichia coli [Tonozuka 2004]
- QM474; Talaromyces funiculosus, Talaromyces funiculosus QM474 [Liu 1979]
- X-2180; Saccharomyces cerevisiae, Saccharomyces cerevisiae X-2180 [Kilker 1981]
- allelic mutants gcs1-1 and gcs1-2, which display abnormal enlargement; Arabidopsis thaliana [Boisson 2001]
- calf; Bos taurus [Bause E.; Erkens 1986, Hettkamp 1984, Michael 1980, Hettkamp 1982, Bause 1989, Schweden 1986]
- cow; lactating cow; Bos taurus [Shailubhai 1987]
- female C57BL/6; Mus musculus, Mus musculus C57BL/6 [Kosuge 2000]
- generally present in mammalian tissues; Mammalia [Herscovics 1999a]
- mung bean; Vigna radiata [Szumilo 1986]
- subsp. japonica, cultivar Dongjin; Oryza sativa [Wang 2014]
- CWH41 (Q2V621); Candida albicans [Frade-Perez 2010]
- G1UJA9 (formerly Aspergillus niger); Aspergillus brasiliensis, Aspergillus brasiliensis ATCC 9642 [Miyazaki 2011]
- GCS1 (F4HTM3); Arabidopsis thaliana [Gillmor 2002, Boulaflous 2009]
- TTHA0978 (Q5SJN0); Thermus thermophilus [Miyazaki 2015]

References:
[Grinna 1980] Grinna, L.S.; Robbins, P.W. Substrate specificities of rat liver microsomal glucosidases which process glycoproteins (1980), J. Biol. Chem., 255, 2255-2258.
[Bause E.; Erkens 1986] Bause E.; Erkens, R.; Schweden, J.; Jaenicke, L. Purification and characterization of trimming glucosidase I from Saccharomyces cerevisiae (1986), FEBS Lett., 206, 208-212.
[Kilker 1981] Kilker, R.D.Jr.; Saunier, B.; Tkacz, J.S.; Herscovics, A. Partial purification from Saccharomyces cerevisiae of a soluble glucosidase which removes the terminal glucose from the oligosaccharide Glc3Man9GlcNAc2 (1981), J. Biol. Chem., 256, 5299-5303.
[Hettkamp 1984] Hettkamp, H.; Legler, G.; Bause, E. Purification by affinity chromatography of glucosidase I, an endoplasmic reticulum hydrolase involved in the processing of asparagine-linked oligosaccharides (1984), Eur. J. Biochem., 142, 85-90.
[Grinna 1979] Grinna, L.S.; Robbins, P.W. Glycoprotein biosynthesis. Rat liver microsomal glucosidases which process oligosaccharides (1979), J. Biol. Chem., 254, 8814-8818.
[Michael 1980] Michael, J.M.; Kornfeld, S. Partial purification and characterization of the glucosidases involved in the processing of asparagine-linked oligosaccharides (1980), Arch. Biochem. Biophys., 199, 249-258.
[Zamarripa-Morales 1999] Zamarripa-Morales, S.; Villagomez-Castro, J.C.; Calvo-Mendez, C.; Flores-Carreon, A.; Lopez-Romero, E. Entamoeba histolytica: identification and properties of membrane-bound and soluble alpha-glucosidases (1999), Exp. Parasitol., 93, 109-115.
[Herscovics 1999a] Herscovics, A. Importance of glycosidases in mammalian glycoprotein biosynthesis (1999), Biochim. Biophys. Acta, 1473, 96-107.
[Herscovics 1999b] Herscovics, A. Processing glycosidases of Saccharomyces cerevisiae (1999), Biochim. Biophys. Acta, 1426, 275-285.
[Palcic 1999] Palcic, M.M.; Scaman, C.H.; Otter, A.; Szpacenko, A.; Romaniouk, A.; Li, Y.X.; Vijay, I.K. Processing alpha-glucosidase I is an inverting glycosidase (1999), Glycoconj. J., 16, 351-355.
[Rush 1998] Rush, J.S.; Waechter, C.J. Topological studies on the enzymes catalyzing the biosynthesis of Glc-P-dolichol and the triglucosyl cap of Glc3Man9GlcNAc2-P-P-dolichol in microsomal vesicles from pig brain: use of the processing glucosidases I/II as latency markers (1998), Glycobiology, 8, 1207-1213.
[Kosuge 2000] Kosuge, T.; Tamura, T.; Nariuchi, H.; Toyoshima, S. Effect of inhibitors of glycopotein processing on cytokine secretion and production in anti CD3-stimulated T cells (2000), Biol. Pharm. Bull., 23, 1-5.
[Elting 1980] Elting, J.J.; Chen, W.W.; Lennarz, W.J. Characterization of a glucosidase involved in an initial step in the processing of oligosaccharide chains (1980), J. Biol. Chem., 255, 2325-2331.
[Szumilo 1986] Szumilo, T.; Kaushal, G.P.; Elbein, A.D. Purification and properties of glucosidase I from mung bean seedlings (1986), Arch. Biochem. Biophys., 247, 261-271.
[Hettkamp 1982] Hettkamp, H.; Bause, E.; Legler, G. Inhibition by nojirimycin and 1-deoxynojirimycin of microsomal glucosidases from calf liver acting on the glycoprotein oligosaccharides Glc1-3Man9GlcNAc2 (1982), Biosci. Rep., 2, 899-906.
[Liu 1979] Liu, T.; Stetson, B.; Turco, S.J.; Hubbard, S.C.; Robbins, P.W. Arrangement of glucose residues in the lipid-linked oligosaccharide precursor of asparaginyl oligosaccharides (1979), J. Biol. Chem., 254, 4554-4559.
[Kalz-Fuller 1995] Kalz-Fuller, B.; Bieberich, E.; Bause, E. Cloning and expression of glucosidase I from human hippocampus (1995), Eur. J. Biochem., 231, 344-351.
[Kalz-Fuller 1996] Kalz-Fuller, B.; Heidrich-Kaul, C.; N๖then, M; Bause, E.; Schwanitz, G. Localization of the human glucosidase I gene to chromosome 2p12-p13 by fluorescence in situ hybridization and PCR analysis of somatic cell hybrids (1996), Genomics, 34, 442-443.
[Simons 1998] Simons, J.F.; Ebersold, M.; Helenius, A. Cell wall 1,6-beta-glucan synthesis in Saccharomyces cerevisiae depends on ER glucosidases I and II, and the molecular chaperone BiP/Kar2p (1998), EMBO J., 17, 396-405.
[Romero 1997] Romero, P.A.; Dijkgraaf, G.J.P.; Shahinian, S.; Herscovics, A.; Bussey, H. The yeast CWH41 gene encodes glucosidase I (1997), Glycobiology, 7, 997-1004.
[Jiang 1996] Jiang, B.; Sheraton, J.; Ram, A.F.J.; Dijkgraaf, G.J.P.; Klis, F.M.; Bussey, H. CWH41 encodes a novel endoplasmic reticulum membrane N-glycoprotein involved in beta1,6-glucan assembly (1996), J. Bacteriol., 178, 1162-1171.
[Shailubhai 1987] Shailubhai, K.; Pratta, M.A.; Vijay, I.K. Purification and characterization of glucosidase I involved in N-linked glycoprotein processing in bovine mammary gland (1987), Biochem. J., 247, 555-562.
[Shailubhai 1991] Shailubhai, K.; Pukazhenthi, B.S.; Saxena, E.S.; Varma, G.M.; Vijay, I.K. Glucosidase I, a transmembrane endoplasmic reticular glycoprotein with a luminal catalytic domain (1991), J. Biol. Chem., 266, 16587-16593.
[Bause 1989] Bause, E.; Schweden, J.; Gross, A.; Orthen, B. Purification and characterization of trimming glucosidase I from pig liver (1989), Eur. J. Biochem., 183, 661-669.
[Schweden 1986] Schweden, J.; Borgmann, C.; Legler, G.; Bause, E. Characterization of calf liver glucosidase I and its inhibition by basic sugar analogs (1986), Arch. Biochem. Biophys., 248, 335-340.
[Boisson 2001] Boisson, M.; Gomord, V.; Audran, C.; Berger, N.; Dubreucq, B.; Granier, F.; Lerouge, P.; Faye, L.; Caboche, M.; Lepiniec, L. Arabidopsis glucosidase I mutants reveal a critical role of N-glycan trimming in seed development (2001), EMBO J., 20, 1010-1019.
[Dhanawansa 2002] Dhanawansa, R.; Faridmoayer, A.; Van der Merwe, G.; Li, Y.X.; Scaman, C.H. Overexpression, purification, and partial characterization of Saccharomyces cerevisiae processing alpha glucosidase I (2002), Glycobiology, 12, 229-234.
[Hakamata 2004] Hakamata, W.; Muroi, M.; Nishio, T.; Oku, T.; Takatsuki, A. Recognition properties of processing alpha-glucosidase I and alpha-glucosidase II (2004), J. Carbohydr. Chem., 23, 27-39.
[Gillmor 2002] Gillmor, C.S.; Poindexter, P.; Lorieau, J.; Palcic, M.M.; Somerville, C. Alpha-glucosidase I is required for cellulose biosynthesis and morphogenesis in Arabidopsis (2002), J. Cell. Biol., 156, 1003-1013.
[Faridmoayer 2004] Faridmoayer, A.; Scaman, C.H. An improved purification procedure for soluble processing alpha-glucosidase I from Saccharomyces cerevisiae overexpressing CWH41 (2004), Protein Expr. Purif., 33, 11-18.
[Tonozuka 2004] Tonozuka, T.; Uechi, A.; Mizuno, M.; Ichikawa, K.; Nishikawa, A.; Sakano, Y. Crystallization and preliminary X-ray analysis of Escherichia coli K12 YgjK protein, a member of glycosyl hydrolase family 63 (2004), Acta Crystallogr. Sect. D, 60, 1284-1285.
[Faridmoayer 2007] Faridmoayer, A.; Scaman, C.H. Truncations and functional carboxylic acid residues of yeast processing alpha-glucosidase I (2007), Glycoconj. J., 24, 429-437.
[Ruddock 2006] Ruddock, L.W.; Molinari, M. N-glycan processing in ER quality control (2006), J. Cell Sci., 119, 4373-4380.
[Saint-Jore-Dupas 2006] Saint-Jore-Dupas, C.; Nebenfuehr, A.; Boulaflous, A.; Follet-Gueye, M.L.; Plasson, C.; Hawes, C.; Driouich, A.; Faye, L.; Gomord, V. Plant N-glycan processing enzymes employ different targeting mechanisms for their spatial arrangement along the secretory pathway (2006), Plant Cell, 18, 3182-3200.
[McVie-Wylie 2008] McVie-Wylie, A.J.; Lee, K.L.; Qiu, H.; Jin, X.; Do, H.; Gotschall, R.; Thurberg, B.L.; Rogers, C.; Raben, N.; OCallaghan, M.; Canfield, W.; Andrews, L.; McPherson, J.M.; Mattaliano, R.J. Biochemical and pharmacological characterization of different recombinant acid alpha-glucosidase preparations evaluated for the treatment of Pompe disease (2008), Mol. Genet. Metab., 94, 448-455.
[Kurakata 2008] Kurakata, Y.; Uechi, A.; Yoshida, H.; Kamitori, S.; Sakano, Y.; Nishikawa, A.; Tonozuka, T. Structural insights into the substrate specificity and function of Escherichia coli K12 YgjK, a glucosidase belonging to the glycoside hydrolase family 63 (2008), J. Mol. Biol., 381, 116-128.
[Zhu 2009] Zhu, Y.; Jiang, J.L.; Gumlaw, N.K.; Zhang, J.; Bercury, S.D.; Ziegler, R.J.; Lee, K.; Kudo, M.; Canfield, W.M.; Edmunds, T.; Jiang, C.; Mattaliano, R.J.; Cheng, S.H. Glycoengineered Acid alpha-Glucosidase With Improved Efficacy at Correcting the Metabolic Aberrations and Motor Function Deficits in a Mouse Model of Pompe Disease (2009), Mol. Ther., 17, 954-963.
[Chang 2009] Chang, J.; Wang, L.; Ma, D.; Qu, X.; Guo, H.; Xu, X.; Mason, P.M.; Bourne, N.; Moriarty, R.; Gu, B.; Guo, J.T.; Block, T.M. Novel imino sugar derivatives demonstrate potent antiviral activity against flaviviruses (2009), Antimicrob. Agents Chemother., 53, 1501-1508.
[Frade-Perez 2010] Frade-Perez, M.D.; Hernandez-Cervantes, A.; Flores-Carreon, A.; Mora-Montes, H.M. Biochemical characterization of Candida albicans alpha-glucosidase I heterologously expressed in Escherichia coli (2010), Antonie van Leeuwenhoek, 98, 291-298.
[Boulaflous 2009] Boulaflous, A.; Saint-Jore-Dupas, C.; Herranz-Gordo, M.; Pagny-Salehabadi, S.; Plasson, C.; Garidou, F.; Kiefer-Meyer, M.; Ritzenthaler, C.; Faye, L.; Gomord, V. Cytosolic N-terminal arginine-based signals together with a luminal signal target a type II membrane protein to the plant ER (2009), BMC Plant Biol., 9, 144.
[Rawlings 2009] Rawlings, A.; Lomas, H.; Pilling, A.; Lee, M.; Alonzi, D.; Rountree, J.; Jenkinson, S.; Fleet, G.; Dwek, R.; Jones, J.; Butters, T. Synthesis and biological characterisation of novel N-alkyl-deoxynojirimycin glucosidase inhibitors (2009), ChemBioChem, 10, 1101-1105.
[Miyazaki 2011] Miyazaki, T.; Matsumoto, Y.; Matsuda, K.; Kurakata, Y.; Matsuo, I.; Ito, Y.; Nishikawa, A.; Tonozuka, T. Heterologous expression and characterization of processing alpha-glucosidase I from Aspergillus brasiliensis ATCC 9642 (2011), Glycoconj. J., 28, 563-571.
[Sadat 2014] Sadat, M.A.; Moir, S.; Chun, T.W.; Lusso, P.; Kaplan, G.; Wolfe, L.; Memoli, M.J.; He, M.; Vega, H.; Kim, L.J.; Huang, Y.; Hussein, N.; Nievas, E.; Mitchell, R.; Garofalo, M.; Louie, A.; Ireland, D.C.; Grunes, C.; Cimbro, R.; Patel, V.; Holzapfel, G.; Salahuddin, D.; Bristol, T.; Adams, D.; Marciano, B.E. Glycosylation, hypogammaglobulinemia, and resistance to viral infections (2014), N. Engl. J. Med., 370, 1615-1625.
[Wang 2014] Wang, S.; Xu, Y.; Li, Z.; Zhang, S.; Lim, J.M.; Lee, K.O.; Li, C.; Qian, Q.; Jiang, d.e..A.; Qi, Y. OsMOGS is required for N-glycan formation and auxin-mediated root development in rice (Oryza sativa L.) (2014), Plant J., 78, 632-645.
[Miyazaki 2015] Miyazaki, T.; Ichikawa, M.; Iino, H.; Nishikawa, A.; Tonozuka, T. Crystal structure and substrate-binding mode of GH63 mannosylglycerate hydrolase from Thermus thermophilus HB8 (2015), J. Struct. Biol., 190, 21-30 .